Enhanced acarbose production by Streptomyces M37 using a two-stage fermentation strategy
Enhanced acarbose production by Streptomyces M37 using a two-stage fermentation strategy. Fei Ren, et al. PLoS One. 2017;12(2):e0166985. PMC5325187, Fig 1

Glucose and maltose are the carbon sources for acarbose biosynthesis.

Automatic matches of the figure's words to Homo sapiens gene names (unchecked): H6PD
